Organism: Mus musculus
Source: MouseCyc (gene list; steps from MetaCyc)

Reactions in order:
1. a 1-phosphatidyl-1D-myo-inositol 4,5-bisphosphate + H2O => a 1,2-diacyl-sn-glycerol + D-myo-inositol (1,4,5)-trisphosphate + H+ (EC 3.1.4.11)
2. a phosphatidylcholine + H2O => phosphocholine + a 1,2-diacyl-sn-glycerol + H+ (EC 3.1.4.3)
3. a phosphatidylcholine + H2O => a 1-lysophosphatidylcholine + a fatty acid + H+ (EC 3.1.1.32)
4. a phosphatidylcholine + H2O => a 2-lysophosphatidylcholine + a fatty acid + H+ (EC 3.1.1.4)
5. a phosphatidylcholine + H2O => a phosphatidate + choline + H+ (EC 3.1.4.4)

Genes (34): Plcg1, Plcb2, Plcb1, Plcd1, Plce1, Plcb3, Plcd4, Plch2, Plch1, Plcd3, Plcg2, Plcz1, Pld1, Pld2, Pld3, Pld4, Pld6, Pla2g4a, Pla2g4f, Pla2g4e, Pla2g4d, Pla2g4b, Pla2g12a, Pla2g5, Pla2g2f, Pla2g2e, Pla2g2d, Pla2g2c, Pla2g2a, Pla2g1b, Pla2g12b, Pla2g6, Pla2g10, Plb1

The pathway described above is: phospholipases

Identifier: LIPASYN-PWY
Synonyms: phospholipase pathway
Pathway class: Fatty Acid and Lipid Degradation; Metabolic Clusters
Expected taxonomic range: Eukaryota; Bacteria; Archaea
References: PMID 18564386, 12226489, 11595796, 15355352, 11377433, 15130548, 16140037, 11706190

Summary (from the reference record of this pathway):
Phospholipases hydrolyze phospholipids, and are ubiquitous in all organisms. In plants, at least four types of phospholipases have been reported including phospholipase A1 (PLA1), phospholipase A2 (PLA2), phospholipase C (PLC), and phospholipase D (PLD). PLAs are directly implicated in the removal of unusual fatty acids from phospholipids for their integration into triacylglycerol. PLAs are also involved in plant signal transduction, such as responding to auxin stimulation of growth, pathogen and elicitor (reviewed in [PMID 15130548]).

PLCs hydrolyze phosphotidylinositol 4,5-bisphosphate (PIP2) to inositol 1,4,5-triphosphate and diacylglycerol, and are thus important in secondary messenger pathways [PMID 11377433]. Broad physiological activities have been postulated for PLDs, including plant responses to abscisic acid, ethylene, wounding, pathogen elicitation, seed germination, water loss, and nodulation [PMID 11706190].

PLA1 and PLA2 specifically hydrolyze the sn-1 and sn-2 acyl ester bond of phospholipids, respectively. In addition to PLA, phospholipase B (PLB) sequentially removes both sn-1 and sn-2 acyl groups of phospholipids.
